Organism: Homo sapiens
Source: PhosphoSitePlus regulatory sites

Modified sites with a known effect (5):
- Y219 phosphorylation: LSSLTIPyEEDEEEE | function: molecular association, regulation | protein binding: CD45 (induced) | PMID 11909961
- Y232 phosphorylation: EEEKEETyDDIDGFD | function: molecular association, regulation; intracellular localization; phosphorylation | process: transcription, induced | protein binding: CD45 (induced) | PMID 11909961
- Y271 phosphorylation: EKEEEDIyEVLPDEE | function: molecular association, regulation | protein binding: GRB2 (induced); Fyn (induced) | note: SKAP55-Y271F mutant abolished the enhancing effect of  wild-type SKAP55 on MAPK activation after TCR cross-linking. | PMID 12171928
- Y295 phosphorylation: TRRKGVDyASYYQGL | function: molecular association, regulation | process: cell adhesion, altered; transcription, altered | protein binding: SLP76 (disrupted) | note: mutation of this site downregulates activity of IL-2 promoter and cytokine production | PMID 16461356
- Y298 phosphorylation: KGVDYASyYQGLWDC | function: molecular association, regulation | process: cell adhesion, altered | protein binding: SLP76 (disrupted) | PMID 16461356

Protein: SKAP1 (src kinase associated phosphoprotein 1)
Protein type: Adaptor/scaffold; Motility/polarity/chemotaxis
UniProt: Q86WV1
